Pathway figure: Negative regulation of AChR clustering by Wnt3a
Paper: Wnt Signaling in Neuromuscular Junction Development. Kate Koles, et al. Cold Spring Harb Perspect Biol. 2012 Jun;4(6):a008045. PMC3367558, F3
Text mining of the figure suggests these Homo sapiens genes: WNT3A, CTNNB1, GSK3B

Caption: Negative regulation of AChR clustering by Wnt3a. Muscle Wnt3a initiates a Wnt signaling pathway in the muscle that leads to decreased Rapsyn levels. This is achieved through the β-catenin-mediated negative regulation of rapsyn gene expression, and decreased Rapsyn levels result in the destabilization and dispersal of AChR clusters. In addition, Wnt3a, via β-catenin, also triggers an unknown retrograde signal that affects presynaptic function and/or assembly.
